MNXR195378: undecaprenyl-diphosphate synthase

Reaction: diphosphate + di-trans,octa-cis-undecaprenyl diphosphate = isopentenyl diphosphate + (E,E,E,E,E,E,E,Z,Z) Decaprenyl diphosphate
Not balanced or not checked.
Compounds:
- diphosphate (MNXM11; chebi:33019), HO7P2, charge -3, SMILES [H]OP(=O)([O-])OP(=O)([O-])[O-]
- di-trans,octa-cis-undecaprenyl diphosphate (MNXM1364683; chebi:58405), C55H89O7P2, charge -3, SMILES CC(C)=CCC/C(C)=C/CC/C(C)=C/CC/C(C)=C\CC/C(C)=C\CC/C(C)=C\CC/C(C)=C\CC/C(C)=C\CC/C(C)=C\CC/C(C)=C\CC/C(C)=C\COP(=O)([O-])OP(=O)([O-])[O-]
- isopentenyl diphosphate (MNXM83; chebi:128769), C5H9O7P2, charge -3, SMILES C=C(C)CCOP(=O)([O-])OP(=O)([O-])[O-]
- (E,E,E,E,E,E,E,Z,Z) Decaprenyl diphosphate (MNXM91129; biggM:decdp_tb)

The same reaction in each source database:
- ModelSEED rxn30323 (undecaprenyl-diphosphate synthase; UDPDPS2): Isopentenyldiphosphate + (E,E,E,E,E,E,E,Z,Z) Decaprenyl diphosphate = PPi + H+ + Bactoprenyl diphosphate
